# 3'-cyclic-ADP-D-ribose synthase
KEGG ortholog K29279
Symbol: thsB
EC: 4.3.99.7
